EC 1.17.4.1: ribonucleoside-diphosphate reductase

Other names: ribonucleotide reductase
Class: Oxidoreductases (EC 1.-.-.-) > Acting on CH or CH2 groups (EC 1.17.-.-) > With a disulfide as acceptor (EC 1.17.4.-)
Reaction catalysed:
- a 2'-deoxyribonucleoside 5'-diphosphate + [thioredoxin]-disulfide + H2O = a ribonucleoside 5'-diphosphate + [thioredoxin]-dithiol
Rhea reactions: a 2'-deoxyribonucleoside 5'-diphosphate + [thioredoxin]-disulfide + H2O = a ribonucleoside 5'-diphosphate + [thioredoxin]-dithiol (RHEA:23252); dUDP + [thioredoxin]-disulfide + H2O = [thioredoxin]-dithiol + UDP (RHEA:28026); dGDP + [thioredoxin]-disulfide + H2O = [thioredoxin]-dithiol + GDP (RHEA:28030); dADP + [thioredoxin]-disulfide + H2O = [thioredoxin]-dithiol + ADP (RHEA:28034); dCDP + [thioredoxin]-disulfide + H2O = CDP + [thioredoxin]-dithiol (RHEA:28038)
Comments:
- This enzyme is responsible for the de novo conversion of ribonucleoside diphosphates into deoxyribonucleoside diphosphates, which are essential for DNA synthesis and repair.
- There are three types of this enzyme differing in their cofactors.
- Class Ia enzymes contain a diiron(III)-tyrosyl radical, class Ib enzymes contain a dimanganese-tyrosyl radical, and class II enzymes contain adenosylcobalamin.
- In all cases the cofactors are involved in generation of a transient thiyl (sulfanyl) radical on a cysteine residue, which attacks the substrate, forming a ribonucleotide 3'-radical, followed by water loss to form a ketyl (alpha-oxoalkyl) radical.
- The ketyl radical is reduced to 3'-keto-deoxynucleotide concomitant with formation of a disulfide anion radical between two cysteine residues.
- A proton-coupled electron-transfer from the disulfide radical to the substrate generates a 3'-deoxynucleotide radical, and the the final product is formed when the hydrogen atom that was initially removed from the 3'-position of the nucleotide by the thiyl radical is returned to the same position.
- The disulfide bridge is reduced by the action of thioredoxin. cf. EC 1.1.98.6 and EC 1.17.4.2.
Cofactors recorded on its proteins: Fe cation (94), adenosylcob(III)alamin (14), Mg(2+) (6)

Swiss-Prot proteins (188 in 100 organisms):
- Acanthamoeba polyphaga mimivirus (APMV): RNR1 (Q7T6Y8), RNR2 (Q7T6Y9)
- African swine fever virus (isolate Pig/Kenya/KEN-50/1950) (ASFV): Ken-057 (P0C8H7), Ken-056 (P0C8I0)
- African swine fever virus (isolate Tick/Malawi/Lil 20-1/1983) (ASFV): Mal-053 (P26685), Mal-052 (P26713)
- African swine fever virus (isolate Tick/South Africa/Pretoriuskop Pr4/1996) (ASFV): Pret-057 (P0C8H8), Pret-056 (P0C8I1)
- African swine fever virus (isolate Warthog/Namibia/Wart80/1980) (ASFV): War-055 (P0C8H9), War-054 (P0C8I2)
- African swine fever virus (strain Badajoz 1971 Vero-adapted) (Ba71V) (ASFV): Ba71V-045 (P42491), Ba71V-044 (P42492)
- Agrobacterium fabrum (strain C58 / ATCC 33970) (Agrobacterium tumefaciens (strain C58)): nrdJ (Q8UEM4)
- Alcelaphine herpesvirus 1 (strain C500) (AlHV-1) (Malignant catarrhal fever virus): RIR1 (O36411), RIR2 (O36410)
- Aquifex aeolicus (strain VF5): nrdA (O66503), nrdB (O67475)
- Arabidopsis thaliana (Mouse-ear cress): RNR2B (P0DKH3), RNR1 (Q9SJ20), RNR2A (P50651), TSO2 (Q9LSD0)
- Bacillus phage SPbeta (Bacillus phage SPBc2) (Bacteriophage SP-beta): bnrdF (O64174), bnrdE (O64173)
- Bacillus subtilis (strain 168): nrdEB (O31875), nrdE (P50620), nrdF (P50621), yosP (O30601)
- Bdellovibrio bacteriovorus (strain ATCC 15356 / DSM 50701 / NCIMB 9529 / HD100): nrdJ (Q6MNP6)
- Bovine herpesvirus 1.1 (strain Cooper) (BoHV-1) (Infectious bovine rhinotracheitis virus): RIR1 (P50646), RIR2 (Q01319)
- Bradyrhizobium diazoefficiens (strain JCM 10833 / BCRC 13528 / IAM 13628 / NBRC 14792 / USDA 110): nrdJ (Q89MB9)
- Buchnera aphidicola subsp. Acyrthosiphon pisum (strain APS) (Acyrthosiphon pisum symbiotic bacterium): nrdA (P57276), nrdB (P57275)
- Buchnera aphidicola subsp. Baizongia pistaciae (strain Bp): nrdA (Q89AS4), nrdB (Q89AS5)
- Buchnera aphidicola subsp. Schizaphis graminum (strain Sg): nrdA (Q8K9W3), nrdB (Q8K9W4)
- Caenorhabditis elegans: rnr-1 (Q03604), rnr-2 (P42170)
- Chlamydia muridarum (strain MoPn / Nigg): nrdA (Q9PL93), nrdB (Q9PL92)
- Chlamydia pneumoniae (Chlamydophila pneumoniae): nrdA (Q9Z6S5), nrdB (Q9Z6S4)
- Chlamydia trachomatis serovar D (strain ATCC VR-885 / DSM 19411 / UW-3/Cx): nrdA (O84834), nrdB (O84835)
- Cryptosporidium parvum: RNR1 (O61065)
- Danio rerio (Zebrafish) (Brachydanio rerio): rrm1 (P79732), rrm2 (P79733)
- Dictyostelium discoideum (Social amoeba): rnrA (Q54Q71), rnrB-1 (P42521)
- Drosophila melanogaster (Fruit fly): RnrL (P48591), RnrS (P48592)
- Encephalitozoon cuniculi (strain GB-M1) (Microsporidian parasite): ECU10_0920 (Q8SR37), ECU06_0730 (Q8SRR2)
- Enterobacteria phage T4 (Bacteriophage T4): NRDA (P32282), NRDB (P11156)
- Epstein-Barr virus (strain AG876) (HHV-4) (Human herpesvirus 4): RIR1 (P0C702), RIR2 (P0CAP7)
- Epstein-Barr virus (strain B95-8) (HHV-4) (Human herpesvirus 4): RIR1 (P03190), RIR2 (P0CAP6)
- Equine herpesvirus 1 (strain Ab4p) (EHV-1) (Equine abortion virus): RIR1 (P28846), RIR2 (P28847)
- Equine herpesvirus 2 (strain 86/87) (EHV-2): RIR1 (Q66663), RIR2 (Q66662)
- Equine herpesvirus 4 (strain 1942) (EHV-4) (Equine rhinopneumonitis virus): RIR1 (P50642), RIR2 (P50644)
- Escherichia coli (strain K12): nrdA (P00452), nrdB (P69924), nrdE (P39452), nrdF (P37146)
- Escherichia coli O157:H7: nrdB (P69925)
- Frog virus 3 (isolate Goorha) (FV-3): FV3-038R (Q6GZT8), FV3-067L (Q6GZQ8)
- Gallid herpesvirus 2 (strain Chicken/Md5/ATCC VR-987) (GaHV-2) (Marek's disease herpesvirus type 1): RIR1 (Q77MS1), RIR2 (Q77MS0)
- Haemophilus influenzae (strain ATCC 51907 / DSM 11121 / KW20 / Rd): nrdA (P43754), nrdB (P43755)
- Halalkalibacterium halodurans (strain ATCC BAA-125 / DSM 18197 / FERM 7344 / JCM 9153 / C-125) (Bacillus halodurans): nrdB (Q9KFH7)
- Helicobacter pylori (strain ATCC 700392 / 26695) (Campylobacter pylori): nrdA (P55982), nrdB (P55983)
- Helicobacter pylori (strain J99 / ATCC 700824) (Campylobacter pylori J99): nrdA (Q9ZLF9), nrdB (Q9ZKC3)
- Homo sapiens (Human): RRM1 (P23921), RRM2B (Q7LG56), RRM2 (P31350)
- Human herpesvirus 1 (strain 17) (HHV-1) (Human herpes simplex virus 1): RIR1 (P08543), RIR2 (P10224)
- Human herpesvirus 1 (strain KOS) (HHV-1) (Human herpes simplex virus 1): RIR2 (P06474)
- Human herpesvirus 2 (strain 333) (HHV-2) (Human herpes simplex virus 2): RIR1 (P09853), RIR2 (P69520)
- Human herpesvirus 2 (strain HG52) (HHV-2) (Human herpes simplex virus 2): RIR1 (P89462), RIR2 (P69521)
- Human herpesvirus 4 (strain GD1) (HHV-4): RIR1 (Q3KSU5), RIR2 (P0C701)
- Human herpesvirus 8 type P (isolate GK18) (HHV-8) (Kaposi's sarcoma-associated herpesvirus): RIR1 (Q2HR67), RIR2 (F5HAW0)
- Invertebrate iridescent virus 3 (IIV-3) (Mosquito iridescent virus): IIV3-065R (Q196Z5), IIV3-048L (Q197B2)
- Invertebrate iridescent virus 6 (IIV-6) (Chilo iridescent virus): IIV6-085L (O55716), IIV6-376L (Q91FE8)
- Leishmania amazonensis: O46310
- Leptospira interrogans serogroup Icterohaemorrhagiae serovar Lai (strain 56601): nrdJ (Q8F3P1)
- Leptospira interrogans serogroup Icterohaemorrhagiae serovar copenhageni (strain Fiocruz L1-130): nrdJ (Q72S00)
- Macaca fascicularis (Crab-eating macaque) (Cynomolgus monkey): RRM2B (Q4R741), RRM2 (Q4R7Q7)
- Mesocricetus auratus (Golden hamster): RRM2 (Q60561)
- Monkeypox virus (MPXV): OPG080 (A0A7H0DN52), OPG048 (A0A7H0DN21)
- Mus musculus (Mouse): Rrm1 (P07742), Rrm2b (Q6PEE3), Rrm2 (P11157)
- Mycobacterium bovis (strain ATCC BAA-935 / AF2122/97): nrdE (P0A5W9)
- Mycobacterium leprae (strain TN): nrdE (Q9CBQ0), nrdF (Q9CBQ2)
- Mycobacterium tuberculosis (strain ATCC 25618 / H37Rv): nrdZ (P9WH77), nrdE (P9WH75), nrdF1 (P9WH73), nrdF2 (P9WH71)
- Mycobacterium tuberculosis (strain CDC 1551 / Oshkosh): nrdZ (P9WH76), nrdE (P9WH74), nrdF1 (P9WH72), nrdF2 (P9WH70)
- Mycolicibacterium smegmatis (strain ATCC 700084 / mc(2)155) (Mycobacterium smegmatis): nrdE1 (P0CG99), nrdE2 (P0CH00)
- Mycoplasmoides gallisepticum (strain R(low / passage 15 / clone 2)) (Mycoplasma gallisepticum): nrdF (Q9XC20)
- Mycoplasmoides genitalium (strain ATCC 33530 / DSM 19775 / NCTC 10195 / G37) (Mycoplasma genitalium): nrdE (P47473), nrdF (P47471)
- Mycoplasmoides pneumoniae (strain ATCC 29342 / M129 / Subtype 1) (Mycoplasma pneumoniae): nrdE (P78027), nrdF (P75461)
- Neurospora crassa (strain ATCC 24698 / 74-OR23-1A / CBS 708.71 / DSM 1257 / FGSC 987): rnr-1 (Q9UW15), rnr-2 (Q9C167)
- Nicotiana tabacum (Common tobacco): P49730
- Ostreid herpesvirus 1 (isolate France) (OsHV-1) (Pacific oyster herpesvirus): Q6R7H4, ORF20 (Q6R7K3)
- Plasmodium falciparum (isolate Dd2): RNR1 (P50648), RNR2 (P50650)
- Plasmodium falciparum (isolate FCR-3 / Gambia): RNR1 (P50647), RNR2 (P50649)
- Pongo abelii (Sumatran orangutan) (Pongo pygmaeus abelii): RRM1 (Q5R919), RRM2B (Q5R9G0)
- Psittacid herpesvirus 1 (isolate Amazon parrot/-/97-0001/1997) (PsHV-1) (Pacheco's disease virus): RIR1 (Q6UDJ2), RIR2 (Q6UDJ1)
- Pyrococcus furiosus (strain ATCC 43587 / DSM 3638 / JCM 8422 / Vc1): rnr (E7FHX6)
- Rattus norvegicus (Rat): Rrm2 (Q4KLN6)
- Red sea bream iridovirus (RSIV): RR-2 (Q9QTF2)
- Rhodopirellula baltica (strain DSM 10527 / NCIMB 13988 / SH1): nrdJ (Q7UI46)
- Saccharomyces cerevisiae (strain ATCC 204508 / S288c) (Baker's yeast): RNR1 (P21524), RNR2 (P09938), RNR3 (P21672), RNR4 (P49723)
- Saimiriine herpesvirus 2 (strain 11) (SaHV-2) (Herpesvirus saimiri): RIR1 (Q01037), RIR2 (Q01038)
- Salmonella typhimurium (strain LT2 / SGSC1412 / ATCC 700720): nrdA (P37426), nrdB (P37427), nrdE (Q08698), nrdF (P17424)
- Schizosaccharomyces pombe (strain 972 / ATCC 24843) (Fission yeast): cdc22 (P36602), suc22 (P36603)
- Spisula solidissima (Atlantic surf-clam): P07201
- Streptantibioticus cattleyicolor (Streptomyces cattleya): nrdJ (Q9XD73)
- Streptomyces avermitilis (strain ATCC 31267 / DSM 46492 / JCM 5070 / NBRC 14893 / NCIMB 12804 / NRRL 8165 / MA-4680): nrdJ (Q82KE2)
- Streptomyces clavuligerus: nrdJ (O54196)
- Streptomyces coelicolor (strain ATCC BAA-471 / A3(2) / M145): nrdJ (O69981)
- Suid herpesvirus 1 (strain Kaplan) (SuHV-1) (Pseudorabies virus (strain Kaplan)): RIR1 (P50643), RIR2 (P50645)
- Swinepox virus (strain Kasza) (SWPV): C14L (P32209)
- Synechocystis sp. (strain ATCC 27184 / PCC 6803 / Kazusa): nrdA (P74240)
- Thermoplasma acidophilum (strain ATCC 25905 / DSM 1728 / JCM 9062 / NBRC 15155 / AMRC-C165): Ta1475 (Q9HI70)
- Treponema pallidum (strain DSM 117211 / Nichols): nrdA (O83972), nrdB (O83092)
- Trypanosoma brucei brucei: RNR1 (O15909), RNR2 (O15910)
- Vaccinia virus (strain Ankara) (VACV): OPG080 (Q76RD8), OPG048 (O57175)
- Vaccinia virus (strain Copenhagen) (VACV): OPG080 (P20503), OPG048 (P20493)
- Vaccinia virus (strain L-IVP) (VACV): OPG048 (P29883)
- Vaccinia virus (strain Western Reserve) (VACV) (Vaccinia virus (strain WR)): OPG080 (P12848), OPG048 (P11158)
- Varicella-zoster virus (strain Dumas) (HHV-3) (Human herpesvirus 3): RIR1 (P09248), RIR2 (P09247)
- Varicella-zoster virus (strain Oka vaccine) (HHV-3) (Human herpesvirus 3): RIR1 (Q4JQV6), RIR2 (Q4JQV7)
- Variola virus: OPG080 (P0DSV2), OPG048 (P0DSS8)
- Variola virus (isolate Human/India/Ind3/1967) (VARV) (Smallpox virus): OPG080 (P0DSV1), OPG048 (P0DSS7)
- Yaba-like disease virus (YLDV): 20L (Q9DHU2)
